Relations of Homo sapiens LINC01819 in Comparative Toxicogenomics Database, through Pathway Commons

LINC01819 is affected by birabresib [PMID 35486664]; triclosan [PMID 30510588].